SPO1 (SGD:S000004957)
Organism: Saccharomyces cerevisiae S288C
Type: Gene Ontology causal activity model

Annotated activities:
- SPO1 has glycerophospholipase activity [sequence similarity: PMID 8921875]
- SPO1 acts in ascospore-type prospore membrane formation [mutant phenotype: PMID 22611022]
- SPO1 acts in spore membrane bending pathway [genetic interaction: PMID 18756268]
- SPO1 acts in spindle pole body duplication (part of meiosis I) [mutant phenotype: PMID 10855497]
Other statements:
- SPO1 (located in endoplasmic reticulum) [direct assay: PMID 17179081]
- SPO1 (located in fungal-type vacuole) [high throughput direct assay: PMID 26928762]
- SPO1 (located in nucleus) [direct assay: PMID 10855497]
- SPO1 (located in prospore membrane) [direct assay: PMID 18756268]